RHEA:41604: 1-(1Z-octadecenyl)-2-(5Z,8Z,11Z,14Z- eicosatetraenoyl)-sn-glycero-3-phosphoethanolamine + L-serine = 1-(1Z-octadecenyl)-2-(5Z,8Z,11Z,14Z-eicosatetraenoyl)-sn-glycero-3-phospho-L-serine + ethanolamine

Left side:
- 1-(1Z-octadecenyl)-2-(5Z,8Z,11Z,14Z- eicosatetraenoyl)-sn-glycero-3-phosphoethanolamine [1-(1Z-octadecenyl)-2-arachidonoyl-sn-glycero-3-phosphoethanolamine zwitterion]: CHEBI:78342; formula C43H78NO7P, charge 0; SMILES CCCCC/C=C\C/C=C\C/C=C\C/C=C\CCCC(=O)O[C@H](CO/C=C\CCCCCCCCCCCCCCCC)COP(=O)([O-])OCC[NH3+]
- L-serine [L-serine zwitterion]: CHEBI:33384; formula C3H7NO3, charge 0; SMILES [NH3+][C@@H](CO)C(=O)[O-]
Right side:
- 1-(1Z-octadecenyl)-2-(5Z,8Z,11Z,14Z-eicosatetraenoyl)-sn-glycero-3-phospho-L-serine [1-(1Z-octadecenyl)-2-arachidonoyl-sn-glycero-3-phosphoserine(1−)]: CHEBI:78343; formula C44H77NO9P, charge -1; SMILES CCCCC/C=C\C/C=C\C/C=C\C/C=C\CCCC(=O)O[C@H](CO/C=C\CCCCCCCCCCCCCCCC)COP(=O)([O-])OC[C@H]([NH3+])C(=O)[O-]
- ethanolamine [ethanolaminium(1+)]: CHEBI:57603; formula C2H8NO, charge 1; SMILES [NH3+]CCO
Reaction SMILES (left to right): CCCCC/C=C\C/C=C\C/C=C\C/C=C\CCCC(=O)O[C@H](CO/C=C\CCCCCCCCCCCCCCCC)COP(=O)([O-])OCC[NH3+].[NH3+][C@@H](CO)C(=O)[O-]>>CCCCC/C=C\C/C=C\C/C=C\C/C=C\CCCC(=O)O[C@H](CO/C=C\CCCCCCCCCCCCCCCC)COP(=O)([O-])OC[C@H]([NH3+])C(=O)[O-].[NH3+]CCO
Status: approved, chemically balanced.
Specific form of: a 1-O-(1Z-alkenyl)-2-acyl-sn-glycero-3-phosphoethanolamine + L-serine = 1-O-(1Z-alkenyl)-2-acyl-sn-glycero-3-phospho-L-serine + ethanolamine (RHEA:41632)

Enzymes curated in Swiss-Prot (7 proteins, 7 organisms):
- Mus musculus (Mouse): Ptdss2, Phosphatidylserine synthase 2 (Q9Z1X2; physiological direction left-to-right; experimental; PMID:23071296)
- Cricetulus griseus (Chinese hamster) (Cricetulus barabensis griseus): PTDSS2, Phosphatidylserine synthase 2 (O08888; physiological direction left-to-right; by similarity)
- Danio rerio (Zebrafish) (Brachydanio rerio): ptdss2, Phosphatidylserine synthase 2 (E7EY42; physiological direction left-to-right; by similarity)
- Gallus gallus (Chicken): PTDSS1, Phosphatidylserine synthase 2 (E1BYA3; physiological direction left-to-right; by similarity)
- Homo sapiens (Human): PTDSS2, Phosphatidylserine synthase 2 (Q9BVG9; physiological direction left-to-right; by similarity)
- Rattus norvegicus (Rat): Ptdss2, Phosphatidylserine synthase 2 (B2GV22; physiological direction left-to-right; by similarity)
- Xenopus tropicalis (Western clawed frog) (Silurana tropicalis): ptdss2, Phosphatidylserine synthase 2 (Q08D11; physiological direction left-to-right; by similarity)

Literature: PMID:23071296
